Automatic matches of the figure's words to Homo sapiens gene names (unchecked): FZD1, FBLN1, CDC37, GSTT2, IGFBP4, RASD1, HSP90AA1, IGF1, BAK1, DAPK1, POSTN, BCL2, TP53, IGFBP2, BCL2L1, BECN1, BAX, MCL1, BIK, CASP6, BCL2L11, HIPK2, BAD

Caption: The protein–protein interaction (PPI) of identified 28 ERGs by STRING and Cytoscape software, and was also widened by adding 9 partners (BCL2L1, BCL2L11, HSP90AA1, TP53, MCL1, BAD, BIK, BECN1, and IGF1), which had similar physiological function with included DEGs. The intensity of the yellow genes relative with the chondrocyte apoptosis, and the PPI reveals that the 28 ERGs coded protein contributed to the chondrocyte apoptosis and cell death induced by the Ras, PI3K-Akt, and P53 signaling pathway.
Paper: Identified molecular mechanism of interaction between environmental risk factors and differential expression genes in cartilage of Kashin–Beck disease. Fang-Fang Yu, et al. Medicine (Baltimore). 2016 Dec;95(52):e5669. PMC5207552, F1
Pathway figure: Identified molecular mechanism of interaction between environmental risk factors and differential expression genes in cartilage of Kashin–Beck disease.
